3-[(E)-2-isocyanoethenyl]-1H-indole biosynthesis (MetaCyc pathway; reactions matched in BKMS-react)

- 3-[(E)-2-isocyanoethenyl]-1H-indole synthase (EC 1.14.20.12): (2S)-3-(1H-indol-3-yl)-2-isocyanopropanoate + 2-oxoglutarate + O2 = 3-[(E)-2-isocyanoethenyl]-1H-indole + succinate + 2 CO2 + H2O
   note: natural substrates
   ids: MetaCyc RXN-19265; BRENDA BR52406
- L-tryptophan isonitrile synthase (EC 4.1.99.25): L-tryptophan + D-ribulose 5-phosphate = (2S)-3-(1H-indol-3-yl)-2-isocyanopropanoate + hydroxyacetone + formaldehyde + phosphate + H2O
   note: natural substrates
   ids: MetaCyc RXN-19264; BRENDA BR52464
Gene names in square brackets are Swiss-Prot proteins with that EC number.